Dyrk2 (MGI:MGI:1330301)
Organism: Mus musculus
Type: Gene Ontology causal activity model

Annotated activities:
- Dyrk2 acts causally upstream of or within peptidyl-tyrosine phosphorylation [PMID 9748265]
- Dyrk2 has protein tyrosine kinase activity [PMID 9748265]
Other statements:
- Dyrk2 (located in cytoplasm) [PMID 9748265]
- Dyrk2 (part of ribonucleoprotein complex) [PMID 21709260]